SPAST: pathway-derived functional interactions
Reactome functional interaction network. Organism: Homo sapiens.

- SPAST is acted on by [expression control] FOXA1.
- SPAST is functionally linked, without direction, to [same complex, shared input] CC2D1B, CHMP2A, CHMP2B, CHMP3, CHMP4A, CHMP4B, CHMP4C, CHMP6, CHMP7, IST1, LEMD2, VPS4A.